manganese chloride (part 18 of 21)
Homo sapiens, Comparative Toxicogenomics Database, MeSH C025340

- [manganese chloride results in increased abundance of Manganese] which results in decreased expression of TBC1D12 mRNA (PMID 39836092)
- [[sodium arsenite results in increased abundance of Arsenic] co-treated with [manganese chloride results in increased abundance of Manganese]] results in decreased expression of TBC1D12 mRNA (PMID 39836092)
- [manganese chloride results in increased abundance of Manganese] which results in decreased expression of TBC1D13 mRNA (PMID 39836092)
- [[sodium arsenite results in increased abundance of Arsenic] co-treated with [manganese chloride results in increased abundance of Manganese]] results in increased expression of TBC1D14 mRNA (PMID 39836092)
- [[sodium arsenite results in increased abundance of Arsenic] co-treated with [manganese chloride results in increased abundance of Manganese]] results in decreased expression of TBC1D19 mRNA (PMID 39836092)
- [[sodium arsenite results in increased abundance of Arsenic] co-treated with [manganese chloride results in increased abundance of Manganese]] results in decreased expression of TBC1D2 mRNA (PMID 39836092)
- [manganese chloride results in increased abundance of Manganese] which results in increased expression of TBC1D23 mRNA (PMID 39836092)
- [[sodium arsenite results in increased abundance of Arsenic] co-treated with [manganese chloride results in increased abundance of Manganese]] results in increased expression of TBC1D23 mRNA (PMID 39836092)
- [manganese chloride results in increased abundance of Manganese] which results in increased expression of TBC1D24 mRNA (PMID 39836092)
- [[sodium arsenite results in increased abundance of Arsenic] co-treated with [manganese chloride results in increased abundance of Manganese]] results in increased expression of TBC1D24 mRNA (PMID 39836092)
- [manganese chloride results in increased abundance of Manganese] which results in decreased expression of TBC1D3 mRNA (PMID 39836092)
- [[sodium arsenite results in increased abundance of Arsenic] co-treated with [manganese chloride results in increased abundance of Manganese]] results in decreased expression of TBC1D4 mRNA (PMID 39836092)
- [[sodium arsenite results in increased abundance of Arsenic] co-treated with [manganese chloride results in increased abundance of Manganese]] results in decreased expression of TBC1D7 mRNA (PMID 39836092)
- [[sodium arsenite results in increased abundance of Arsenic] co-treated with [manganese chloride results in increased abundance of Manganese]] results in decreased expression of TBC1D9B mRNA (PMID 39836092)
- [[sodium arsenite results in increased abundance of Arsenic] co-treated with [manganese chloride results in increased abundance of Manganese]] results in increased expression of TBCA mRNA (PMID 39836092)
- [[sodium arsenite results in increased abundance of Arsenic] co-treated with [manganese chloride results in increased abundance of Manganese]] results in increased expression of TBCE mRNA (PMID 39836092)
- [[sodium arsenite results in increased abundance of Arsenic] co-treated with [manganese chloride results in increased abundance of Manganese]] results in increased expression of TBK1 mRNA (PMID 39836092)
- [[sodium arsenite results in increased abundance of Arsenic] co-treated with [manganese chloride results in increased abundance of Manganese]] results in decreased expression of TBL1XR1 mRNA (PMID 39836092)
- [manganese chloride results in increased abundance of Manganese] which results in increased expression of TBPL1 mRNA (PMID 39836092)
- [[sodium arsenite results in increased abundance of Arsenic] co-treated with [manganese chloride results in increased abundance of Manganese]] results in increased expression of TBPL1 mRNA (PMID 39836092)
- [[sodium arsenite results in increased abundance of Arsenic] co-treated with [manganese chloride results in increased abundance of Manganese]] results in increased expression of TBX2 mRNA (PMID 39836092)
- [manganese chloride results in increased abundance of Manganese] which results in increased expression of TCAIM mRNA (PMID 39836092)
- [manganese chloride results in increased abundance of Manganese] which results in increased expression of TCEAL8 mRNA (PMID 39836092)
- [[sodium arsenite results in increased abundance of Arsenic] co-treated with [manganese chloride results in increased abundance of Manganese]] results in decreased expression of TCF19 mRNA (PMID 39836092)
- [manganese chloride results in increased abundance of Manganese] which results in decreased expression of TCF25 mRNA (PMID 39836092)
- [[sodium arsenite results in increased abundance of Arsenic] co-treated with [manganese chloride results in increased abundance of Manganese]] results in decreased expression of TCF25 mRNA (PMID 39836092)
- [[sodium arsenite results in increased abundance of Arsenic] co-treated with [manganese chloride results in increased abundance of Manganese]] results in decreased expression of TCF4 mRNA (PMID 39836092)
- [[sodium arsenite results in increased abundance of Arsenic] co-treated with [manganese chloride results in increased abundance of Manganese]] results in decreased expression of TCF7L1 mRNA (PMID 39836092)
- [manganese chloride results in increased abundance of Manganese] which results in increased expression of TCIRG1 mRNA (PMID 39836092)
- [[sodium arsenite results in increased abundance of Arsenic] co-treated with [manganese chloride results in increased abundance of Manganese]] results in increased expression of TDG mRNA (PMID 39836092)
- [manganese chloride results in increased abundance of Manganese] which results in increased expression of TDP1 mRNA (PMID 39836092)
- [[sodium arsenite results in increased abundance of Arsenic] co-treated with [manganese chloride results in increased abundance of Manganese]] results in decreased expression of TDRD3 mRNA (PMID 39836092)
- [manganese chloride results in increased abundance of Manganese] which results in increased expression of TDRD7 mRNA (PMID 39836092)
- [[sodium arsenite results in increased abundance of Arsenic] co-treated with [manganese chloride results in increased abundance of Manganese]] results in increased expression of TDRD7 mRNA (PMID 39836092)
- [manganese chloride results in increased abundance of Manganese] which results in increased expression of TDRP mRNA (PMID 39836092)
- [[sodium arsenite results in increased abundance of Arsenic] co-treated with [manganese chloride results in increased abundance of Manganese]] results in increased expression of TDRP mRNA (PMID 39836092)
- [[sodium arsenite results in increased abundance of Arsenic] co-treated with [manganese chloride results in increased abundance of Manganese]] results in decreased expression of TEDC1 mRNA (PMID 39836092)
- [[sodium arsenite results in increased abundance of Arsenic] co-treated with [manganese chloride results in increased abundance of Manganese]] results in decreased expression of TENM2 mRNA (PMID 39836092)
- [[sodium arsenite results in increased abundance of Arsenic] co-treated with [manganese chloride results in increased abundance of Manganese]] results in decreased expression of TENM3 mRNA (PMID 39836092)
- [manganese chloride results in increased abundance of Manganese] which results in decreased expression of TET1 mRNA (PMID 39836092)
- [[sodium arsenite results in increased abundance of Arsenic] co-treated with [manganese chloride results in increased abundance of Manganese]] results in decreased expression of TET1 mRNA (PMID 39836092)
- [[sodium arsenite results in increased abundance of Arsenic] co-treated with [manganese chloride results in increased abundance of Manganese]] results in increased expression of TFAP4 mRNA (PMID 39836092)
- [manganese chloride results in increased abundance of Manganese] which results in increased expression of TFB1M mRNA (PMID 39836092)
- [manganese chloride results in increased abundance of Manganese] which results in increased expression of TFB2M mRNA (PMID 39836092)
- [[sodium arsenite results in increased abundance of Arsenic] co-treated with [manganese chloride results in increased abundance of Manganese]] results in increased expression of TFPI2 mRNA (PMID 39836092)
- [manganese chloride results in increased abundance of Manganese] which results in increased expression of TFRC mRNA (PMID 39836092)
- [[sodium arsenite results in increased abundance of Arsenic] co-treated with [manganese chloride results in increased abundance of Manganese]] results in increased expression of TFRC mRNA (PMID 39836092)
- [manganese chloride results in increased abundance of Manganese] which results in decreased expression of TGFB1 mRNA (PMID 39836092)
- [[sodium arsenite results in increased abundance of Arsenic] co-treated with [manganese chloride results in increased abundance of Manganese]] results in increased expression of TGIF2 mRNA (PMID 39836092)
- [[sodium arsenite results in increased abundance of Arsenic] co-treated with [manganese chloride results in increased abundance of Manganese]] results in increased expression of TGM2 mRNA (PMID 39836092)
- [[sodium arsenite results in increased abundance of Arsenic] co-treated with [manganese chloride results in increased abundance of Manganese]] results in decreased expression of THBS3 mRNA (PMID 39836092)
- [[sodium arsenite results in increased abundance of Arsenic] co-treated with [manganese chloride results in increased abundance of Manganese]] results in decreased expression of THUMPD3-AS1 mRNA (PMID 39836092)
- [[sodium arsenite results in increased abundance of Arsenic] co-treated with [manganese chloride results in increased abundance of Manganese]] results in decreased expression of TIA1 mRNA (PMID 39836092)
- [[sodium arsenite results in increased abundance of Arsenic] co-treated with [manganese chloride results in increased abundance of Manganese]] results in decreased expression of TIAL1 mRNA (PMID 39836092)
- [[sodium arsenite results in increased abundance of Arsenic] co-treated with [manganese chloride results in increased abundance of Manganese]] results in decreased expression of TIAM2 mRNA (PMID 39836092)
- [[sodium arsenite results in increased abundance of Arsenic] co-treated with [manganese chloride results in increased abundance of Manganese]] results in increased expression of TIGAR mRNA (PMID 39836092)
- [[sodium arsenite results in increased abundance of Arsenic] co-treated with [manganese chloride results in increased abundance of Manganese]] results in decreased expression of TIMELESS mRNA (PMID 39836092)
- [[sodium arsenite results in increased abundance of Arsenic] co-treated with [manganese chloride results in increased abundance of Manganese]] results in increased expression of TIMM17A mRNA (PMID 39836092)
- [manganese chloride results in increased abundance of Manganese] which results in increased expression of TIMM29 mRNA (PMID 39836092)
- [[sodium arsenite results in increased abundance of Arsenic] co-treated with [manganese chloride results in increased abundance of Manganese]] results in increased expression of TIMM29 mRNA (PMID 39836092)
- [[sodium arsenite results in increased abundance of Arsenic] co-treated with [manganese chloride results in increased abundance of Manganese]] results in increased expression of TIMM44 mRNA (PMID 39836092)
- [[sodium arsenite results in increased abundance of Arsenic] co-treated with [manganese chloride results in increased abundance of Manganese]] results in increased expression of TIMP1 mRNA (PMID 39836092)
- [[sodium arsenite results in increased abundance of Arsenic] co-treated with [manganese chloride results in increased abundance of Manganese]] results in decreased expression of TIPARP mRNA (PMID 39836092)
- [manganese chloride results in increased abundance of Manganese] which results in increased expression of TIPIN mRNA (PMID 39836092)
- [[sodium arsenite results in increased abundance of Arsenic] co-treated with [manganese chloride results in increased abundance of Manganese]] results in increased expression of TIPIN mRNA (PMID 39836092)
- [manganese chloride results in increased abundance of Manganese] which results in increased expression of TIPRL mRNA (PMID 39836092)
- [[sodium arsenite results in increased abundance of Arsenic] co-treated with [manganese chloride results in increased abundance of Manganese]] results in increased expression of TIPRL mRNA (PMID 39836092)
- [[sodium arsenite results in increased abundance of Arsenic] co-treated with [manganese chloride results in increased abundance of Manganese]] results in decreased expression of TK1 mRNA (PMID 39836092)
- [[sodium arsenite results in increased abundance of Arsenic] co-treated with [manganese chloride results in increased abundance of Manganese]] results in decreased expression of TKFC mRNA (PMID 39836092)
- [[sodium arsenite results in increased abundance of Arsenic] co-treated with [manganese chloride results in increased abundance of Manganese]] results in increased expression of TKT mRNA (PMID 39836092)
- [[sodium arsenite results in increased abundance of Arsenic] co-treated with [manganese chloride results in increased abundance of Manganese]] results in decreased expression of TLE4 mRNA (PMID 39836092)
- [[sodium arsenite results in increased abundance of Arsenic] co-treated with [manganese chloride results in increased abundance of Manganese]] results in decreased expression of TLL1 mRNA (PMID 39836092)
- [[sodium arsenite results in increased abundance of Arsenic] co-treated with [manganese chloride results in increased abundance of Manganese]] results in increased expression of TLR3 mRNA (PMID 39836092)
- [[sodium arsenite results in increased abundance of Arsenic] co-treated with [manganese chloride results in increased abundance of Manganese]] results in decreased expression of TM4SF1 mRNA (PMID 39836092)
- [[sodium arsenite results in increased abundance of Arsenic] co-treated with [manganese chloride results in increased abundance of Manganese]] results in decreased expression of TM7SF3 mRNA (PMID 39836092)
- [[sodium arsenite results in increased abundance of Arsenic] co-treated with [manganese chloride results in increased abundance of Manganese]] results in increased expression of TMCO1 mRNA (PMID 39836092)
- [[sodium arsenite results in increased abundance of Arsenic] co-treated with [manganese chloride results in increased abundance of Manganese]] results in increased expression of TMED5 mRNA (PMID 39836092)
- [[sodium arsenite results in increased abundance of Arsenic] co-treated with [manganese chloride results in increased abundance of Manganese]] results in decreased expression of TMEFF2 mRNA (PMID 39836092)
- [[sodium arsenite results in increased abundance of Arsenic] co-treated with [manganese chloride results in increased abundance of Manganese]] results in decreased expression of TMEM106B mRNA (PMID 39836092)
- [[sodium arsenite results in increased abundance of Arsenic] co-treated with [manganese chloride results in increased abundance of Manganese]] results in decreased expression of TMEM106C mRNA (PMID 39836092)
- [[sodium arsenite results in increased abundance of Arsenic] co-treated with [manganese chloride results in increased abundance of Manganese]] results in increased expression of TMEM115 mRNA (PMID 39836092)
- [[sodium arsenite results in increased abundance of Arsenic] co-treated with [manganese chloride results in increased abundance of Manganese]] results in decreased expression of TMEM135 mRNA (PMID 39836092)
- [[sodium arsenite results in increased abundance of Arsenic] co-treated with [manganese chloride results in increased abundance of Manganese]] results in decreased expression of TMEM14A mRNA (PMID 39836092)
- [manganese chloride results in increased abundance of Manganese] which results in decreased expression of TMEM150A mRNA (PMID 39836092)
- [[sodium arsenite results in increased abundance of Arsenic] co-treated with [manganese chloride results in increased abundance of Manganese]] results in decreased expression of TMEM150A mRNA (PMID 39836092)
- [[sodium arsenite results in increased abundance of Arsenic] co-treated with [manganese chloride results in increased abundance of Manganese]] results in increased expression of TMEM161A mRNA (PMID 39836092)
- [manganese chloride results in increased abundance of Manganese] which results in decreased expression of TMEM167A mRNA (PMID 39836092)
- [manganese chloride results in increased abundance of Manganese] which results in increased expression of TMEM177 mRNA (PMID 39836092)
- [[sodium arsenite results in increased abundance of Arsenic] co-treated with [manganese chloride results in increased abundance of Manganese]] results in increased expression of TMEM192 mRNA (PMID 39836092)
- [manganese chloride results in increased abundance of Manganese] which results in increased expression of TMEM200A mRNA (PMID 39836092)
- [[sodium arsenite results in increased abundance of Arsenic] co-treated with [manganese chloride results in increased abundance of Manganese]] results in increased expression of TMEM200A mRNA (PMID 39836092)
- [manganese chloride results in increased abundance of Manganese] which results in increased expression of TMEM201 mRNA (PMID 39836092)
- [[sodium arsenite results in increased abundance of Arsenic] co-treated with [manganese chloride results in increased abundance of Manganese]] results in increased expression of TMEM201 mRNA (PMID 39836092)
- [manganese chloride results in increased abundance of Manganese] which results in increased expression of TMEM205 mRNA (PMID 39836092)
- [[sodium arsenite results in increased abundance of Arsenic] co-treated with [manganese chloride results in increased abundance of Manganese]] results in increased expression of TMEM205 mRNA (PMID 39836092)
- [[sodium arsenite results in increased abundance of Arsenic] co-treated with [manganese chloride results in increased abundance of Manganese]] results in decreased expression of TMEM214 mRNA (PMID 39836092)
- [manganese chloride results in increased abundance of Manganese] which results in increased expression of TMEM231 mRNA (PMID 39836092)
- [manganese chloride results in increased abundance of Manganese] which results in decreased expression of TMEM234 mRNA (PMID 39836092)
- [[sodium arsenite results in increased abundance of Arsenic] co-treated with [manganese chloride results in increased abundance of Manganese]] results in decreased expression of TMEM234 mRNA (PMID 39836092)
- [manganese chloride results in increased abundance of Manganese] which results in decreased expression of TMEM245 mRNA (PMID 39836092)
- [manganese chloride results in increased abundance of Manganese] which results in decreased expression of TMEM25 mRNA (PMID 39836092)
- [[sodium arsenite results in increased abundance of Arsenic] co-treated with [manganese chloride results in increased abundance of Manganese]] results in decreased expression of TMEM25 mRNA (PMID 39836092)
- [manganese chloride results in increased abundance of Manganese] which results in increased expression of TMEM33 mRNA (PMID 39836092)
- [[sodium arsenite results in increased abundance of Arsenic] co-treated with [manganese chloride results in increased abundance of Manganese]] results in increased expression of TMEM33 mRNA (PMID 39836092)
- [manganese chloride results in increased abundance of Manganese] which results in decreased expression of TMEM37 mRNA (PMID 39836092)
- [[sodium arsenite results in increased abundance of Arsenic] co-treated with [manganese chloride results in increased abundance of Manganese]] results in decreased expression of TMEM37 mRNA (PMID 39836092)
- [[sodium arsenite results in increased abundance of Arsenic] co-treated with [manganese chloride results in increased abundance of Manganese]] results in increased expression of TMEM38B mRNA (PMID 39836092)
- [manganese chloride results in increased abundance of Manganese] which results in increased expression of TMEM41A mRNA (PMID 39836092)
- [[sodium arsenite results in increased abundance of Arsenic] co-treated with [manganese chloride results in increased abundance of Manganese]] results in increased expression of TMEM41A mRNA (PMID 39836092)
- [[sodium arsenite results in increased abundance of Arsenic] co-treated with [manganese chloride results in increased abundance of Manganese]] results in increased expression of TMEM41B mRNA (PMID 39836092)
- [[sodium arsenite results in increased abundance of Arsenic] co-treated with [manganese chloride results in increased abundance of Manganese]] results in decreased expression of TMEM50B mRNA (PMID 39836092)
- [manganese chloride results in increased abundance of Manganese] which results in decreased expression of TMEM63A mRNA (PMID 39836092)
- [[sodium arsenite results in increased abundance of Arsenic] co-treated with [manganese chloride results in increased abundance of Manganese]] results in decreased expression of TMEM63A mRNA (PMID 39836092)
- [manganese chloride results in increased abundance of Manganese] which results in increased expression of TMEM68 mRNA (PMID 39836092)
- [[sodium arsenite results in increased abundance of Arsenic] co-treated with [manganese chloride results in increased abundance of Manganese]] results in increased expression of TMEM68 mRNA (PMID 39836092)
- [[sodium arsenite results in increased abundance of Arsenic] co-treated with [manganese chloride results in increased abundance of Manganese]] results in increased expression of TMEM79 mRNA (PMID 39836092)
- [[sodium arsenite results in increased abundance of Arsenic] co-treated with [manganese chloride results in increased abundance of Manganese]] results in increased expression of TMEM9 mRNA (PMID 39836092)
- [manganese chloride results in increased abundance of Manganese] which results in increased expression of TMX1 mRNA (PMID 39836092)
- Acetylcysteine inhibits the reaction [[manganese chloride results in increased abundance of Manganese] which results in increased secretion of TNF protein] (PMID 34310962)
- alpha-Tocopherol inhibits the reaction [[manganese chloride results in increased abundance of Manganese] which results in increased secretion of TNF protein] (PMID 34310962)
- [manganese chloride results in increased abundance of Manganese] which results in increased secretion of TNF protein (PMID 34310962)
- [[sodium arsenite results in increased abundance of Arsenic] co-treated with [manganese chloride results in increased abundance of Manganese]] results in increased expression of TNFAIP3 mRNA (PMID 39836092)
- [[sodium arsenite results in increased abundance of Arsenic] co-treated with [manganese chloride results in increased abundance of Manganese]] results in increased expression of TNFAIP8L1 mRNA (PMID 39836092)
- [[sodium arsenite results in increased abundance of Arsenic] co-treated with [manganese chloride results in increased abundance of Manganese]] results in increased expression of TNFRSF10B mRNA (PMID 39836092)
- [[sodium arsenite results in increased abundance of Arsenic] co-treated with [manganese chloride results in increased abundance of Manganese]] results in increased expression of TNFRSF10D mRNA (PMID 39836092)
- [manganese chloride results in increased abundance of Manganese] which results in increased expression of TNFRSF18 mRNA (PMID 39836092)
- [[sodium arsenite results in increased abundance of Arsenic] co-treated with [manganese chloride results in increased abundance of Manganese]] results in increased expression of TNFRSF18 mRNA (PMID 39836092)
- [[sodium arsenite results in increased abundance of Arsenic] co-treated with [manganese chloride results in increased abundance of Manganese]] results in decreased expression of TNFRSF19 mRNA (PMID 39836092)
- [[sodium arsenite results in increased abundance of Arsenic] co-treated with [manganese chloride results in increased abundance of Manganese]] results in increased expression of TNFRSF9 mRNA (PMID 39836092)
- [[sodium arsenite results in increased abundance of Arsenic] co-treated with [manganese chloride results in increased abundance of Manganese]] results in increased expression of TNIP1 mRNA (PMID 39836092)
- [manganese chloride results in increased abundance of Manganese] which results in decreased expression of TNS3 mRNA (PMID 39836092)
- [[sodium arsenite results in increased abundance of Arsenic] co-treated with [manganese chloride results in increased abundance of Manganese]] results in decreased expression of TNS3 mRNA (PMID 39836092)
- [manganese chloride results in increased abundance of Manganese] which results in decreased expression of TOE1 mRNA (PMID 39836092)
- [[sodium arsenite results in increased abundance of Arsenic] co-treated with [manganese chloride results in increased abundance of Manganese]] results in increased expression of TOLLIP mRNA (PMID 39836092)
- [[sodium arsenite results in increased abundance of Arsenic] co-treated with [manganese chloride results in increased abundance of Manganese]] results in increased expression of TOM1L1 mRNA (PMID 39836092)
- [manganese chloride results in increased abundance of Manganese] which results in decreased expression of TOM1L2 mRNA (PMID 39836092)
- [manganese chloride results in increased abundance of Manganese] which results in increased expression of TOMM20 mRNA (PMID 39836092)
- [[sodium arsenite results in increased abundance of Arsenic] co-treated with [manganese chloride results in increased abundance of Manganese]] results in increased expression of TOMM20 mRNA (PMID 39836092)
- [[sodium arsenite results in increased abundance of Arsenic] co-treated with [manganese chloride results in increased abundance of Manganese]] results in increased expression of TOMM22 mRNA (PMID 39836092)
- [manganese chloride results in increased abundance of Manganese] which results in increased expression of TOMM34 mRNA (PMID 39836092)
- [[sodium arsenite results in increased abundance of Arsenic] co-treated with [manganese chloride results in increased abundance of Manganese]] results in increased expression of TOMM40 mRNA (PMID 39836092)
- [[sodium arsenite results in increased abundance of Arsenic] co-treated with [manganese chloride results in increased abundance of Manganese]] results in increased expression of TOMM5 mRNA (PMID 39836092)
- [[sodium arsenite results in increased abundance of Arsenic] co-treated with [manganese chloride results in increased abundance of Manganese]] results in increased expression of TOMM70 mRNA (PMID 39836092)
- [manganese chloride results in increased abundance of Manganese] which results in increased expression of TOPORS mRNA (PMID 39836092)
- [[sodium arsenite results in increased abundance of Arsenic] co-treated with [manganese chloride results in increased abundance of Manganese]] results in increased expression of TOPORS mRNA (PMID 39836092)
- [[sodium arsenite results in increased abundance of Arsenic] co-treated with [manganese chloride results in increased abundance of Manganese]] results in increased expression of TOR1A mRNA (PMID 39836092)
- [manganese chloride results in increased abundance of Manganese] which results in increased expression of TOR1B mRNA (PMID 39836092)
- [[sodium arsenite results in increased abundance of Arsenic] co-treated with [manganese chloride results in increased abundance of Manganese]] results in increased expression of TOR1B mRNA (PMID 39836092)
- [[sodium arsenite results in increased abundance of Arsenic] co-treated with [manganese chloride results in increased abundance of Manganese]] results in increased expression of TOR4A mRNA (PMID 39836092)
- [[sodium arsenite results in increased abundance of Arsenic] co-treated with [manganese chloride results in increased abundance of Manganese]] results in increased expression of TOX mRNA (PMID 39836092)
- [manganese chloride results in increased abundance of Manganese] which results in decreased expression of TP53BP1 mRNA (PMID 39836092)
- [manganese chloride results in increased abundance of Manganese] which results in decreased expression of TPCN2 mRNA (PMID 39836092)
- [[sodium arsenite results in increased abundance of Arsenic] co-treated with [manganese chloride results in increased abundance of Manganese]] results in decreased expression of TPCN2 mRNA (PMID 39836092)
- [[sodium arsenite results in increased abundance of Arsenic] co-treated with [manganese chloride results in increased abundance of Manganese]] results in increased expression of TPD52 mRNA (PMID 39836092)
- [[sodium arsenite results in increased abundance of Arsenic] co-treated with [manganese chloride results in increased abundance of Manganese]] results in increased expression of TPMT mRNA (PMID 39836092)
- [[sodium arsenite results in increased abundance of Arsenic] co-treated with [manganese chloride results in increased abundance of Manganese]] results in increased expression of TPP2 mRNA (PMID 39836092)
- [[sodium arsenite results in increased abundance of Arsenic] co-treated with [manganese chloride results in increased abundance of Manganese]] results in increased expression of TPRKB mRNA (PMID 39836092)
- [[sodium arsenite results in increased abundance of Arsenic] co-treated with [manganese chloride results in increased abundance of Manganese]] results in decreased expression of TRABD2A mRNA (PMID 39836092)
- [manganese chloride results in increased abundance of Manganese] which results in increased expression of TRAF3IP1 mRNA (PMID 39836092)
- [[sodium arsenite results in increased abundance of Arsenic] co-treated with [manganese chloride results in increased abundance of Manganese]] results in increased expression of TRAFD1 mRNA (PMID 39836092)
- [manganese chloride results in increased abundance of Manganese] which results in increased expression of TRAK1 mRNA (PMID 39836092)
